ARHGDIA: innate immunity interactions
Curated in InnateDB. Organism: Homo sapiens.

- ARHGDIA interacts with RHOH (physical association). affinity chromatography technology, PMID 11809807; two hybrid, PMID 11368848
- BRD4 interacts with ARHGDIA (physical association; ARHGDIA dna). chromatin immunoprecipitation assay, epithelial cell, prostate cancer cell line, PMID 27223260
- CDC42 interacts with ARHGDIA (physical association). affinity chromatography technology, PMID 17353931; two hybrid, PMID 11368848; coimmunoprecipitation, epithelial cell, embryonic kidney cell line, PMID 24276241; two hybrid, PMID 21900206; affinity chromatography technology, PMID 24276241
- Cleavage reaction involving ARHGDIA and CASP7 (protein cleavage; CASP7 as enzyme, ARHGDIA as enzyme target). protease assay, T cell, T-lymphocyte cell line, PMID 19559631
- Cleavage reaction involving CASP1 and ARHGDIA (protein cleavage; CASP1 as enzyme, ARHGDIA as enzyme target). protease assay, T cell, T-lymphocyte cell line, PMID 19559631
- Cleavage reaction involving CASP3 and ARHGDIA (protein cleavage; CASP3 as enzyme, ARHGDIA as enzyme target). protease assay, T cell, T-lymphocyte cell line, PMID 19559631
- Cleavage reaction involving GZMB and ARHGDIA (protein cleavage; GZMB as enzyme, ARHGDIA as enzyme target). protease assay, T cell, T-lymphocyte cell line, PMID 19103589
- ERG interacts with ARHGDIA (physical association; ARHGDIA dna). chromatin immunoprecipitation assay, epithelial cell, prostate cancer cell line, PMID 27223260
- IL7R interacts with ARHGDIA (physical association). anti bait coimmunoprecipitation, CD4-positive helper T cell, PMID 20167604
- RAC1 interacts with ARHGDIA (physical association). affinity chromatography technology, PMID 17353931; pull down, PMID 17245428; two hybrid, PMID 11368848; affinity chromatography technology, PMID 22393046; two hybrid, PMID 21900206; pull down, PMID 22157745; anti tag coimmunoprecipitation, PMID 22157745
- RAC2 interacts with ARHGDIA (physical association). two hybrid, PMID 11368848
- RHOA interacts with ARHGDIA (physical association). affinity chromatography technology, PMID 17353931; affinity chromatography technology, PMID 11149925; two hybrid, PMID 11368848; affinity chromatography technology, PMID 20628200; two hybrid, PMID 25416956
- RHOB interacts with ARHGDIA (physical association). two hybrid, PMID 19637314
- RHOG interacts with ARHGDIA (physical association). two hybrid, PMID 11368848